Curated chemical-gene interactions, Comparative Toxicogenomics Database
Organism: Oryctolagus cuniculus

Interactions in context:
- [GAPDH protein co-treated with acetyl phosphate co-treated with NAD co-treated with the compound] results in increased reduction of sodium arsenate analog (PMID 19474219)
- the compound analog inhibits the reaction [SLC22A6 protein results in increased uptake of 6-carboxyfluorescein] (PMID 20237588)
- the compound analog inhibits the reaction [SLC22A8 protein results in increased uptake of 6-carboxyfluorescein] (PMID 20237588)

Compound: Unithiol (MeSH D014494)
